A lipid-related gene of Mus musculus (LIPID MAPS Proteome Database).

GO function: calcium ion binding (IEA); high-density lipoprotein particle binding (IEA); low-density lipoprotein receptor activity (TAS); very-low-density lipoprotein particle receptor activity (IEA)
GO process: cellular response to cholesterol (IEA); cellular response to growth factor stimulus (IEA); hippocampus development (IGI); layer formation in cerebral cortex (IGI); positive regulation of protein kinase activity (IGI); response to drug (IEA)
GO component: axon (IEA); caveola (IEA); dendrite (IEA); integral component of membrane (IEA); microtubule associated complex (IEA); neuronal cell body (IEA); plasma membrane (TAS); postsynaptic density (IEA); receptor complex (ISO)
Domains: EGF-like calcium-binding domain; EGF-like calcium-binding, conserved site; EGF-like, conserved site; EGF-type aspartate/asparagine hydroxylation site; Epidermal growth factor-like domain; LDLR class B repeat; Low-density lipoprotein (LDL) receptor class A repeat; Low-density lipoprotein (LDL) receptor class A, conserved site; Six-bladed beta-propeller, TolB-like

Name of this entry: Lrp8, low density lipoprotein receptor-related protein 8, apolipoprotein e receptor (Mus musculus).